Pathway figure: Riquiqui and Minibrain, new regulators of the Hippo pathway downstream of Dachsous
Paper: Riquiqui and Minibrain, new regulators of the Hippo pathway downstream of Dachsous. Joffrey Degoutin, et al. Nat Cell Biol. ;15(10):1176-1185. PMC4157670, F7

Caption: Signalling from the Ds ICD is represented in red (positively regulating growth) and signalling from the Ft ICD in blue (negatively regulating growth). (Ds: Dachsous, Ft: Fat, Riq: Riquiqui, Mnb: Minibrain, Wts: Warts, Yki: Yorkie, Sd: Scalloped)
